SREK1: innate immunity interactions
Curated in InnateDB. Organism: Homo sapiens.

DDX17 physically interacts with SREK1 (physical interaction). pull down, PMID 14559993
Phosphorylation of SREK1 by SRPK2 (phosphorylation reaction; SRPK2 as enzyme, SREK1 as enzyme target). protein kinase assay, PMID 23602568
Phosphorylation of SREK1 by SRPK1 (phosphorylation reaction; SRPK1 as enzyme, SREK1 as enzyme target). protein kinase assay, PMID 23602568
SAFB physically interacts with SREK1 (physical interaction). pull down, PMID 14559993
SREK1 physically interacts with RBMXL2 (physical interaction). pull down, PMID 14559993
SRSF7 physically interacts with SREK1 (physical interaction). pull down, PMID 14559993; two hybrid, PMID 14559993
YBX1 physically interacts with SREK1 (physical interaction). pull down, PMID 14559993
ZRANB2 interacts with SREK1 (physical association). affinity chromatography technology, PMID 14559993; anti tag coimmunoprecipitation, epithelial cell, embryonic kidney cell line, PMID 26186194